MNXR121018: reaction in the MetaNetX namespace

Reaction: 2-oxoethyl-CoM (MNXM163659) + 2 H(+) (MNXM1) + chloride (MNXM735978) = 2-Chloro-2-hydroxyethyl-CoM (MNXM164121)
Mass and charge balanced.

The same reaction in each source database:
- MetaCyc RXN-17586: 2-chloro-2-hydroxyethyl-CoM => 2-oxoethyl-CoM + HCl
- ModelSEED rxn42423: 2-chloro-2-hydroxyethyl-CoM = H+ + Cl- + 2-oxoethyl-CoM
